Intracellular demand in Plasmodium falciparum 3D7
Subsystem of iAM_Pf480, a genome-scale metabolic model of Plasmodium falciparum 3D7. It holds 9 reactions.
The model file names no subsystems; reactions are grouped by the subsystem or pathway that their identifiers have in BiGG, VMH, KEGG or MetaCyc, so a group may be only a fragment of its pathway.

Boundary reactions, lysosome, leaves the system: Hemozoin.

Boundary reactions, cytosol, leaves the system: Glycolaldehyde; 5-Methylthio-5-deoxy-D-ribose 1-phosphate; L-Homocysteine; Phosphatidylinositol 3,4,5-trisphosphate(plasmodium,C18:0,C18:1); L Saccharopine; Phosphatidylinositol 3,4,5-trisphosphate(plasmodium,C16:0,C18:1); 1D myo Inositol 1 3 4 5 6 pentakisphosphate; 5-Oxopentanoate.